A human disease entry

Drugs:
  Cimetidine
  Cimetidine hydrochloride
  Ranitidine hydrochloride
  Famotidine
  Nizatidine
  Omeprazole
  Omeprazole magnesium
  Pantoprazole sodium
  Lansoprazole
  Rabeprazole sodium
  Esomeprazole magnesium
  Esomeprazole sodium
  Esomeprazole strontium
  Esomeprazole magnesium dihydrate
  Dexlansoprazole
  Dexlansoprazole sesquihydrate
  Vonoprazan fumarate
  Metoclopramide hydrochloride
  Omeprazole and sodium bicarbonate

This disease is Gastroesophageal reflux disease.
KEGG disease H01602
Category: Digestive system disease

Gastroesophageal reflux disease (GERD) is a condition in which reflux of the stomach contents into the oesophagus results in symptoms or, occasionally, complications. GERD can be classified as non-erosive reflux disease (NERD) or erosive reflux disease (ERD) based on the presence or absence of esophageal mucosal damage seen on endoscopy. ERD can manifest in a wide range of symptoms which can be subdivided into typical, atypical, and extraesophageal symptoms. Typical symptoms include heartburn and acid regurgitation which have high specificity but low sensitivity for GERD. Atypical symptoms such as epigastric pain, dyspepsia, nausea, bloating, and belching may be suggestive of GERD but may overlap with other conditions in the differential diagnosis. Lastly, there are various extraesophageal symptoms including chronic cough, asthma, laryngitis, and dental erosions. In a small but important minority, complications of peptic esophagitis may occur including esophageal strictures, Barrett's oesophagus, and rarely esophageal adenocarcinoma. Hiatus hernia is statistically associated with GERD, the presence of which is relevant to surgical treatment. The diagnosis is typically made by a combination of clinical symptoms, response to acid suppression, as well as objective testing with upper endoscopy and esophageal pH monitoring. GERD is a chronic disease that typically requires long term management in the form of lifestyle modification, medical therapy and, for a subset of patients, surgical therapy. The mainstay of treatment is acid suppression which can be achieved with several classes of medications including antacids, histamine-receptor antagonists (H2RAs), or proton-pump inhibitors (PPIs).

Subgroups:
  Non-erosive reflux disease (NERD)
  Erosive reflux disease (ERD)

Classification:
  Human diseases in ICD-11 classification > 13 Diseases of the digestive system > Diseases of oesophagus > DA22  Gastro-oesophageal reflux disease

Cross-references:
  ICD-11: DA22
  MeSH: D005764

References:
  Patrick L. Gastroesophageal reflux disease (GERD): a review of conventional and alternative treatments. Altern Med Rev 16:116-33 (2011)
  Badillo R and Francis D. Diagnosis and treatment of gastroesophageal reflux disease. World J Gastrointest Pharmacol Ther 5:105-12 (2014) PMID:25133039 [description, drug]
  Keung C and Hebbard G. The management of gastro-oesophageal reflux disease. Aust Prescr 39:6-10 (2016) doi:10.18773/austprescr.2016.003
